MNXR150186: L-seryl-tRNA(Sec) kinase

Reaction: ATP + Ser-tRNA(Sec) polyanion = ADP + O-Phosphoseryl-tRNA(Sec)
Not balanced or not checked.
Compounds:
- ATP (MNXM3; chebi:30616), C10H12N5O13P3, charge -4, SMILES NC1=NC=NC2=C1N=CN2[C@@H]1O[C@H](COP(=O)([O-])OP(=O)([O-])OP(=O)([O-])[O-])[C@@H](O)[C@H]1O
- Ser-tRNA(Sec) polyanion (MNXM90476; chebi:74589), C18H28NO18P2*3, charge -2, SMILES [*][C@@H]1O[C@H](COP(=O)([O-])O[C@H]2[C@@H](O)[C@H]([*])O[C@@H]2COP(=O)([O-])O[C@H]2[C@@H](O)[C@H]([*])O[C@@H]2CO)[C@@H](OC(=O)[C@@H](N)CO)[C@H]1O
- ADP (MNXM40333; chebi:456216), C10H12N5O10P2, charge -3, SMILES NC1=NC=NC2=C1N=CN2[C@@H]1O[C@H](COP(=O)([O-])OP(=O)([O-])[O-])[C@@H](O)[C@H]1O
- O-Phosphoseryl-tRNA(Sec) (MNXM733808; seedM:cpd16442)
EC numbers: 2.7.1.164 (O-phosphoseryl-tRNA(Sec) kinase)

The same reaction in each source database:
- ModelSEED rxn11751 (L-seryl-tRNA(Sec) kinase; R08223): ATP + L-Seryl-tRNA(Sec) = ADP + H+ + O-Phosphoseryl-tRNA(Sec)
